NBM-BMX, an HDAC8 Inhibitor, Overcomes Temozolomide Resistance in Glioblastoma Multiforme by Downregulating the Beta-Catenin/c-Myc/SOX2 Pathway and Upregulating p53-Mediated MGMT Inhibition
NBM-BMX, an HDAC8 Inhibitor, Overcomes Temozolomide Resistance in Glioblastoma Multiforme by Downregulating the β-Catenin/c-Myc/SOX2 Pathway and Upregulating p53-Mediated MGMT Inhibition. Cheng-Yu Tsai, et al. Int J Mol Sci. 2021 Jun;22(11):5907. PMC8199487, F7

Working model of the mechanism of combination BMX with TMZ to overcome TMZ resistance in GBM-R cells. The model includes two main signaling pathways. The pathway on the right side: β-catenin/c-Myc/cyclinD1/Sox2 signaling pathway. When GBM-R cell lines were treated with BMX alone (thin lines) or BMX with TMZ (thick lines), GSK3β (S9) and active β-catenin decreased. The following c-Myc and cyclin D1 also decreased to induce cell cycle arrest and attenuate stemness activity, However, only BMX with TMZ (dashed lines) possibly induce apoptosis. The pathway on the left side: WT-p53 mediated MGMT inhibition. When GBM-R cell lines were treated with BMX alone or BMX with TMZ, WT-p53 increased and downregulated MGMT levels, cell cycle arrest, and stemness in both BMX alone (thin lines) and BMX with TMZ (thick lines). However, WT-p53 and DNA damage marker (WT-p53-ser15, not shown) increased the following the activation of cell cycle arrest marker (P21) and proapoptotic markers (BAX/Bcl2, and Puma) to induce apoptosis and cell death only in BMX with TMZ (thick lines), indicating profound DNA damage. Color red indicated up-regulation. Color green indicated down-regulation.

Text mining of the figure suggests these Homo sapiens genes: BCL2, BAX, BMX, HDAC8, MGMT, CTNNB1, CCND1
